Organism: Rattus norvegicus
Source: iPTMnet
Note: the organism is that of the substrates

Substrates (phosphorylation sites) (1):
- Dnm1l (dynamin 1-like): S656 (UniProt); PMID 28463107

Enzyme: CAMK1
